GPR55 function in preventing hearing damage caused by CDDP
Activating GPR55 protects cochlear hair cells against cisplatin-induced ototoxicity via inhibiting MAPK pathway. Lingna Guo, et al. Sci Rep. 2026;16(NA). PMC13234428, F8

Schematic of GPR55 function in preventing hearing damage caused by CDDP. Activation of GPR55 by O-1602 protected against CDDP-induced ototoxicity in HEI-OC1 cells, HCs within cochlear explants, and in vivo mouse models by inhibiting the MAPK pathway

Text mining of the figure suggests these Homo sapiens genes: GPR55, MAPK1, MAPK3, MAPK11, MAPK12, MAPK13, MAPK14, MAPK8, MAPK9, MAPK10, CRK, AIMP2, GRAP2, AHSA1, POLDIP2
